CDC42-IT1 (Homo sapiens): relations recorded in Comparative Toxicogenomics Database

CDC42-IT1 is affected by Lactic Acid [PMID 30851411].